CellML model, repository ModelEngineering/ExplorerSB: Self-tolerance and Autoimmunity in a Regulatory T Cell Model

Publication: PMID 20195912

This CellML model represents system 3 (equations 11a-11d) in the original publication. The model runs in both COR and OpenCell to replicate the published results (figure 2) with R0=0.8. The units have been checked and they are consistent.
ABSTRACT: The class of immunosuppressive lymphocytes known as regulatory T cells (Tregs) has been identified as a key component in preventing autoimmune diseases. Although Tregs have been incorporated previously in mathematical models of autoimmunity, we take a novel approach which emphasizes the importance of professional antigen presenting cells (pAPCs). We examine three possible mechanisms of Treg action (each in isolation) through ordinary differential equation (ODE) models. The immune response against a particular autoantigen is suppressed both by Tregs specific for that antigen and by Tregs of arbitrary specificities, through their action on either maturing or already mature pAPCs or on autoreactive effector T cells. In this deterministic approach, we find that qualitative long-term behaviour is predicted by the basic reproductive ratio R(0) for each system. When R(0) is less tHAN 1, only the trivial equilibrium exists and is stable; when R(0) is greater than 1, this equilibrium loses its stability and a stable non-trivial equilibrium appears. We interpret the absence of self-damaging populations at the trivial equilibrium to imply a state of self-tolerance, and their presence at the non-trivial equilibrium to imply a state of chronic autoimmunity. Irrespective of mechanism, our model predicts that Tregs specific for the autoantigen in question play no role in the system's qualitative long-term behaviour, but have quantitative effects that could potentially reduce an autoimmune response to sub-clinical levels. Our results also suggest an important role for Tregs of arbitrary specificities in modulating the qualitative outcome. A stochastic treatment of the same model demonstrates that the probability of developing a chronic autoimmune response increases with the initial exposure to self antigen or autoreactive effector T cells. The three different mechanisms we consider, while leading to a number of similar predictions, also exhibit key differences in both transient dynamics (ODE approach) and the probability of chronic autoimmunity (stochastic approach).
The original paper reference is cited below:
Self-tolerance and Autoimmunity in a Regulatory T Cell Model, Alexander HK and Wahl LM, 2010, Bulletin of Mathematical Biology. PubMed ID: 20195912

Component A
  values: A = 1, v_tilday = 0.0025 first order rate constant, f = 0.0001, muA = 0.25 first order rate constant
  d(A)/dtime = f * v_tilday * G - muA * A
Component R
  values: R = 0, pi3 = 0.0256 first order rate constant, beta = 200 first order rate constant, muR = 0.25 first order rate constant
  d(R)/dtime = (pi3 * E + beta) * A - muR * R
Component E
  values: E = 0, lambdaE = 1000 first order rate constant, muE = 0.25 first order rate constant, sigma3 = 3e-06 first order rate constant, b3 = 0.25 first order rate constant
  d(E)/dtime = lambdaE * A - ((sigma3 * R + b3) * E + muE * E)
Component G
  values: G = 1e+08, gamma = 2000 first order rate constant, muG = 5 first order rate constant
  d(G)/dtime = gamma * E - (v_tilday * G + muG * G)